SAP30BP (SAP30 binding protein)
Signalling relations curated in SPIKE. Organism: Homo sapiens.

- Interacts with: SUPT5H (Y2H) [PMID 16169070]; PUF60 (Y2H) [PMID 16189514]; FHL2 (Y2H) [PMID 18255255]; SF3A2 [PMID 17332742]; ZNF212 (Y2H) [PMID 18255255]; MLX (Y2H) [PMID 18255255]